conserved hypothetical protein (PA3600); also called rpl36

Organism: Pseudomonas aeruginosa PAO1
Location: Unknown
General function: translation
Specific function: structural constituent of ribosome